A KEGG ortholog group

## Pathways
  ABC transporters (map02010)

## Functional classification
  KEGG Orthology (KO) > Brite Hierarchies > Protein families: signaling and cellular processes > Transporters
  Transporters > ABC transporters, eukaryotic type > ABCB (MDR/TAP) subfamily > ABCB-BAC subgroup

Name of this ortholog: ATP-binding cassette, subfamily B, bacterial IrtA/YbtP
KEGG ortholog K14698
Symbol: irtA, ybtP
EC: 7.-.-.-

## Genes in model organisms
  Mycobacterium tuberculosis H37Rv: irtA

## Cross-references
  COG: COG1132 COG2375
  TC: 3.A.1.21.1 3.A.1.21.2

## References
  Rodriguez GM and Smith I. Identification of an ABC transporter required for iron acquisition and virulence in Mycobacterium tuberculosis. J Bacteriol 188:424-30 (2006) doi:10.1128/JB.188.2.424-430.2006
  Ryndak MB et al. The Mycobacterium tuberculosis high-affinity iron importer, IrtA, contains an FAD-binding domain. J Bacteriol 192:861-9 (2010) doi:10.1128/JB.00223-09
  Fetherston JD et al. YbtP and YbtQ: two ABC transporters required for iron uptake in Yersinia pestis. Mol Microbiol 32:289-99 (1999) doi:10.1046/j.1365-2958.1999.01348.x
